[RNA-polymerase]-subunit kinase
EC 2.7.11.23
Class: Transferases > Transferring phosphorus-containing groups > Protein-serine/threonine kinases
Systematic name: ATP:[DNA-directed RNA polymerase] phosphotransferase
Also called: CTD kinase; STK9

## Reaction
* ATP + [DNA-directed RNA polymerase] = ADP + phospho-[DNA-directed RNA polymerase]

## Reactions in KEGG
* ATP + [DNA-directed RNA polymerase] <=> ADP + Phospho-[DNA-directed RNA polymerase] (R04358)

## Substrates
* ATP; [DNA-directed RNA polymerase]

## Products
* ADP; phospho-[DNA-directed RNA polymerase]

## Comment
* The enzyme appears to be distinct from other protein kinases. It brings about multiple phosphorylations of the unique C-terminal repeat domain of the largest subunit of eukaryotic DNA-directed RNA polymerase (EC 2.7.7.6). The enzyme does not phosphorylate casein, phosvitin or histone.

## Orthologs
* cyclin-dependent kinase 9 (CDK9, K02211): human CDK9
* CTD kinase subunit alpha (CTK1, K00916): budding yeast CTK1
* serine/threonine-protein kinase BUR1 (BUR1, SGV1, K15562): budding yeast SGV1
* cyclin-dependent kinase 7 (CDK7, K02202): human CDK7; budding yeast KIN28; Arabidopsis CDKD1;3, CAK4, CDKD1;1
* cyclin-dependent kinase 8/11 (CDK8_11, K02208): human CDK8, CDK19; budding yeast SSN3; Arabidopsis CDKE;1
* cyclin-dependent kinase 12/13 (CDK12_13, K08819): human CDK12, CDK13; Arabidopsis AT1G54610, CDKC;1, AT5G50860, CDKC2
* cyclin-dependent kinase 1 (CDK1, CDC2, K02087): human CDK1

## History
* EC 2.7.11.23 created 1992 as EC 2.7.1.141, transferred 2005 to EC 2.7.11.23

## References
* Lee JM and Greenleaf AL. A protein kinase that phosphorylates the C-terminal repeat domain of the largest subunit of RNA polymerase II. Proc Natl Acad Sci U S A 86:3624-8 (1989) PMID:2657724
